The Fanconi Anemia C Protein Binds to and Regulates Stathmin-1 Phosphorylation
The Fanconi Anemia C Protein Binds to and Regulates Stathmin-1 Phosphorylation. Audrey Magron, et al. PLoS One. 2015;10(10):e0140612. PMC4605623, F10

In normal cells (left panel), FANCC interacts with STMN1 and facilitates the action of CDK1 for STMN1 phosphorylation on serine 38. Subsequent phosphorylation of STMN1 requires a functional FA signaling pathway to ensure proper centrosome number and mitotic spindle size. In FA-deficient cells (right panel), lack of interaction between FANCC and STMN1 and CDK1 would impinge on S38-mediated phosphorylation of STMN1 and reduced mitotic kinases would affect subsequent STMN1 phosphorylation resulting in abnormal spindle sizes and centrosome numbers.

Automatic matches of the figure's words to Homo sapiens gene names (unchecked): FANCC, CAMK4, STMN1, CDK1
